NAC019 regulon
Arabidopsis thaliana, AGRIS AtRegNet

Regulator gene: AT1G52890, NAC domain containing protein 19

Activated targets (1):
- ERD2 (AT1G56410), heat shock protein 70 (Hsp 70) family protein: direct, Tran et al. 2004, PMID 15319476
